SynGO synapse annotation of Arf4
GO-CAM causal activity model. Organism: Mus musculus.
Rationale: Fig.5: "Decreased dendritic spine density and mEPSC amplitude in the DG of Arf4+/- mice compared to WT mice." Fig.6: "Expression of Arf4 in brain of 4.5-month-old mice and in primary neurons, and the effect of Arf4 overexpression on dendritic morphology." Fig.7: "Arf4 overexpression promotes dendritic spine development in mouse primary neurons." Fig.8: "Overexpression of constitutively active Arf4 (Arf4-Q71L) promotes dendritic spine development to a greater extent that Arf4-WT." Fig.9: "Knockdown of Arf4 by shRNA reduces spine density in mouse primary neurons." Fig.12: "Arf4 overexpression rescues spine loss in apoE4-expressing primary neurons.". Experimental description: - "Genotype of Arf4+/- mice ..." - "Mixed hippocampal and cortical neuron cultures were prepared from E18-19 mice..." - "HA-tagged human wildtype Arf4 was a gift from JD Lee "
Gene products: Arf4

Annotated activities:
1. activity of Arf4 [RNAi, cell-based assay, confocal microscopy, knockout, over expression analysis, patch-clamp recording: PMID 23050017]
   part of: regulation of postsynapse organization (occurs in glutamatergic synapse (part of hippocampal formation)) [PMID 23050017]